Lysophosphatidic acid receptor 6 (LPAR6, UniProt P43657)

Organism: Homo sapiens

Function
Binds to oleoyl-L-alpha-lysophosphatidic acid (LPA). Intracellular cAMP is involved in the receptor activation. Important for the maintenance of hair growth and texture

Reactions it takes part in
[Gα:Guanosine diphosphate:Gβγ:Lysophosphatidic acid receptor 6] => Gβγ + [Guanosine triphosphate:Gα] + [Lysophosphatidic acid:Lysophosphatidic acid receptor 6]

Regulation
Lysophosphatidic acid activates (+) [Gα:Guanosine diphosphate:Gβγ:Lysophosphatidic acid receptor 6]